Pathway figure: Sexually Dimorphic Expression of Major Urinary Proteins
Paper: Regulation of Sexually Dimorphic Expression of Major Urinary Proteins. Dustin J. Penn, et al. Front Physiol. 2022;13:822073. PMC9008510, F6

Caption: JAK2-STAT5 Signaling Pathway. The pulsatile pattern of GH release in male mice activates the JAK2-STAT5 signaling pathway (or “signaling cascade”): Circulating GH binds to transmembrane GH receptors (GHR), which are members of the cytokine receptor family and widely expressed on the surface of target cells in the liver. GH binding induces a conformational change in GHRs that activate Janus kinase 2 (JAK2), and then this enzyme phosphorylates the cytoplasmic domain of the GHR, generating docking sites for the transcription factor STAT5b. After STAT5b binds to these sites, it undergoes JAK2-catalyzed tyrosine phosphorylation and dissociates from the GHR to form homodimers (e.g., STAT5-STAT5) or heterodimers with other STAT proteins. STAT5 dimers enter the nucleus and bind response elements in gene regulatory regions, initiating transcription (; ). After transcription, STAT5b is deactivated by phosphotyrosine phosphatase (PTPase). STAT5b can then enter into another cycle of JAK2-catalyzed phosphorylation, and it can undergo multiple rounds of this cycle in response to a single male GH pulse (). In response to female-like patterns of GH release, STAT5b cycles are terminated more rapidly through STAT5b inhibitors, including PTPase, PIAS (protein inhibitors of activated STATs), and SOCS (suppressor of cytokine signaling)/CIS. MUP gene expression is repressed in females by CUX2, a small interfering RNA (siRNA; ). Figure adapted from .
